Candidate Homo sapiens genes, from OCR of the figure and alias matching: RAD51, SFR1, SWI5, MUS81, SRS2, RRP1, GC

Caption: Model of the interactions of Rrp1 and Rrp2 with the mediators of two branches of HR DNA repair pathway and helicases Rqh1 and Srs2. Adapted from (). See text for details. CO = crossing over, DSBR = double-strand break repair, GC = gene conversion, SEC = second end capture, SDSA = synthesis-dependent strand annealing.
Paper: Involvement of Schizosaccharomyces pombe rrp1+ and rrp2+ in the Srs2- and Swi5/Sfr1-dependent pathway in response to DNA damage and replication inhibition. Dorota Dziadkowiec, et al. Nucleic Acids Res. 2013 Sep;41(17):8196-8209. PMC3783160, F4
Pathway figure: Model of the interactions of Rrp1 and Rrp2 with the mediators of two branches of HR DNA repair pathway and helicases Rqh1 and Srs2
